MAP3K1
Type: protein
Organism: Homo sapiens
Identifier: Q13233
Protein name: Mitogen-activated protein kinase kinase kinase 1

Curated causal relations that act on it:
MAP4K5 (Mitogen-activated protein kinase kinase kinase kinase 5) up-regulates MAP3K1 (indirect).
  Evidence (PMID 9405407; Homo sapiens): Here we report the identification of a tnf-responsive serine/threonine protein kinase termed gck related (gckr) that likely signals via mitogen-activated protein kinase (mapk)/extracellular signal-regulated kinase (erk) kinase kinase 1 (mekk1) to activate the sapk pathway.

AXIN1 (Axin-1) up-regulates MAP3K1 by binding.
  Evidence (PMID 10829020; Homo sapiens): We found that in contrast to axin, dvl2 activation of jnk does not require mekk1.

GRIPAP1 (GRIP1-associated protein 1) up-regulates the activity of MAP3K1 by binding.
  Evidence (PMID 17761173; Homo sapiens, HEK-293T cell, brain): To examine whether GRASP‐1 interacts with MEKK1 and JNK1 in neurons, co‐immunoprecipitation experiments were performed with detergent‐solubilized extracts from cultured cortical neurons. Both antiJNK1 and anti‐MEKK1 antibodies immunoprecipitated GRASP‐1 from neuronal lysates. These results suggest that GRASP‐1 interacts with MEKK1 and JNK1 in neurons.
  Evidence (PMID 17761173; Homo sapiens, HEK-293T cell): We investigated signal transduction pathways that might lie downstream of GRASP-1 and found that GRASP-1 potently activates JNK pathway signaling, with no effect on ERK signaling. Such JNK pathway activating activity requires binding of GRASP-1 to both JNK and the upstream JNK pathway activator MEKK-1.

KRAS (GTPase KRas) up-regulates MAP3K1 by binding.
  Evidence (PMID 7744823; Homo sapiens): Mitogen-activated protein kinase kinase kinase (mekk1) is a serine-threonine kinase that regulates sequential protein kinase pathways involving stress-activated protein kinases and mitogen-activated protein kinases. Mekk1 is activated in response to growth factor stimulation of cells and by expression of activated ras. mekk1 directly binds ras.GTP. Thus, ras interacts with protein kinases of both the raf and mekk families.

MAP4K2 (Mitogen-activated protein kinase kinase kinase kinase 2) up-regulates MAP3K1 by binding.
  Evidence (PMID 9712898; Homo sapiens): The mekk1 associated with the gck carboxyl terminus is catalytically active.

MAPK8IP3 (C-Jun-amino-terminal kinase-interacting protein 3) up-regulates MAP3K1 by binding.
  Evidence (PMID 10523642; Homo sapiens): Overexpression of full-length jsap1 in cos-7 cells led to a considerable enhancement of jnk3 activation, and modest enhancement of jnk1 and jnk2 activation, by the mekk1-sek1 pathwaythe regions of jsap1 that bound jnk, sek1, and mekk1 were distinct from one another. Jnk and mekk1 also bound jsap1 in vitro, suggesting that these interactions are direct.

TRAF2 (TNF receptor-associated factor 2) up-regulates MAP3K1 by binding.
  Evidence (PMID 18635759; Homo sapiens): Traf2, ubc13, and ikkgamma were required for complex assembly and activation of mekk1 and mapk cascades.
  Evidence (PMID 10346818; Homo sapiens): Oligomerization of the traf2 effector domain results in specific binding to mekk1, a protein kinase capable of jnk, p38, and ikk activation

ABL1 (Tyrosine-protein kinase ABL1) up-regulates the activity of MAP3K1 by phosphorylation.
  Evidence (PMID 10866655; Homo sapiens): Moreover, c-Abl activates MEKK-1 in vitro and in response to DNA damage. The results demonstrate that the nuclear c-Abl binds to MEKK-1 and that c-Abl phosphorylates MEKK-1 in vitro and in vivo.

MAP4K1 (Mitogen-activated protein kinase kinase kinase kinase 1) up-regulates MAP3K1 by phosphorylation.
  Evidence (PMID 8824585; Homo sapiens): Hpk1 binds and phosphorylates mekk1 directly,

MAP4K3 (Mitogen-activated protein kinase kinase kinase kinase 3) up-regulates MAP3K1 by phosphorylation.
  Evidence (PMID 9820741; Homo sapiens): With regard to at least mekk1, serine/threonine kinases such as nik,glkand hpk1 appear also to be important for regulation

MAP4K4 (Mitogen-activated protein kinase kinase kinase kinase 4) up-regulates MAP3K1 by phosphorylation.
  Evidence (PMID 8824585; Homo sapiens): Hpk1 binds and phosphorylates mekk1 directly

PAK1 (Serine/threonine-protein kinase PAK 1) up-regulates the activity of MAP3K1 by phosphorylation at Ser67 (RQLRKVRsVELDQLP).
  Evidence (PMID 12228228; Homo sapiens, HEK-293 cell): We found that pak1 phosphorylated mekk1 on serine 67 of its amino-terminal regulatory domain. mekk1 activity was increased modestly following pak phosphorylation.

RIPK1 (Receptor-interacting serine/threonine-protein kinase 1) up-regulates the activity of MAP3K1 by phosphorylation at Ser970 (HSQCLNSsPLSHHSQ).
  Evidence (PMID 11369754; Homo sapiens): These findings strongly suggest that rip phosphorylates mekk1 at ser-957 and ser-994.

RIPK1 (Receptor-interacting serine/threonine-protein kinase 1) up-regulates MAP3K1 by phosphorylation.
  Evidence (PMID 11369754; Homo sapiens): These findings strongly suggest that rip phosphorylates mekk1 at ser-957 and ser-994.

Ub:E2 (complex: E2 conjugating enzyme, Ubiquitin) up-regulates the activity of MAP3K1 by ubiquitination.
  Evidence (PMID 34199813; Homo sapiens): The ubiquitination process is mediated sequentially by three classes of enzymes consisting of a Ub-activating enzyme E1, a Ub-conjugating enzyme E2, and a Ub ligase E3. Ub is first activated by E1 in an adenosine 5′-triphosphate (ATP)-dependent manner t

SMAD7 (SMAD family member 7) down-regulates MAP3K1 (indirect).
  Evidence (PMID 10085121; Homo sapiens): Overexpression of smad7 can inhibit the mekk-1-mediated stimulation of smad2 transcriptional activity

hsa-miR-23b-3p (microRNA) represses the expression of MAP3K1 by post transcriptional regulation.
  Evidence (PMID 22109528; Homo sapiens, HCT-116 cell): MiR-23b, which is downregulated in human colon cancer samples, potently mediates the multiple steps of metastasis, including tumour growth, invasion and angiogenesis in vivo .   Mutation of the putative miR-23b site(s) in the 3′-UTR of FZD7, MAP3K1 (MEKK1), PAK2, TGFβR2, RRAS2 or uPA resulted in an abrogated responsiveness to miR-23b.